CMYA5 (cardiomyopathy associated 5)
Signalling relations curated in SPIKE. Organism: Homo sapiens.

Interacts with: PSMC4 (Y2H) [PMID 17145710, 17353931]; BZW1 (IP) [PMID 17353931]